Enzyme: 6-(L-cystein-S-yl)-6-deoxy-5'-guanylate lyase
EC 4.4.1.46
Also called: ycfC (gene name); 6-(S-L-cysteinyl)-GMP lyase

Reactions in KEGG
- 6-(L-Cystein-S-yl)-6-deoxy-5'-guanylate + H2O <=> 6-Thioguanosine monophosphate + Pyruvate + Ammonia (R13697)
- 6-(L-Cystein-S-yl)-6-deoxy-5'-guanylate <=> 6-Thioguanosine monophosphate + Dehydroalanine (R13696)

Orthologs
- 6-(L-cystein-S-yl)-6-deoxy-5'-guanylate lyase (ycfC, K29281)
